Pathway figure: Differentially abundant features codified by the fungus-growing insects’ microbiota
Paper: Fungus-growing insects host a distinctive microbiota apparently adapted to the fungiculture environment. Mariana O. Barcoto, et al. Sci Rep. 2020;10:12384. PMC7381635, F5

Caption: Differentially abundant features codified by the fungus-growing insects’ microbiota. Summary of abundant CAZy families and KEGG pathways that are more abundantly codified by the FGI microbiota when compared to other hosts (White test, Bonferroni corrected P < 0.05). Possible metabolic roles for these functions were speculated according to the literature (Supplementary Table ). Diverse studies suggest these functions participating in plant biomass metabolism, biofilm formation, fungal biomass metabolism, general nutrition, and antimicrobials biosynthesis. Abundance and statistic comparisons of each CAZy family and KEGG pathway may be found at Fig. , and Supplementary Figs. . Ant gardens, termite combs, and beetle galleries depicted at the center exhibit characteristic structures deriving from the metabolism of plant biomass. Pencil drawings by Mariana Barcoto.
